Functional roles, each with the reactions it catalyses.

Fructose-1,6-bisphosphatase, Bacillus type (EC 3.1.3.11)
  rxn00549: H2O + D-fructose-1,6-bisphosphate => Phosphate + D-fructose-6-phosphate
Fructose-1,6-bisphosphatase, GlpX type (EC 3.1.3.11)
  rxn00549: H2O + D-fructose-1,6-bisphosphate => Phosphate + D-fructose-6-phosphate
Fructose-1,6-bisphosphatase, type I (EC 3.1.3.11)
  rxn00549: H2O + D-fructose-1,6-bisphosphate => Phosphate + D-fructose-6-phosphate
Fructose-1,6-bisphosphatase, type V, archaeal (EC 3.1.3.11)
  rxn00549: H2O + D-fructose-1,6-bisphosphate => Phosphate + D-fructose-6-phosphate
Transketolase (EC 2.2.1.1)
  rxn00785: D-fructose-6-phosphate + Glyceraldehyde3-phosphate <=> D-Xylulose5-phosphate + D-Erythrose4-phosphate
  rxn01200: Glyceraldehyde3-phosphate + Sedoheptulose7-phosphate <=> ribose-5-phosphate + D-Xylulose5-phosphate
Transketolase, C-terminal section (EC 2.2.1.1)
  rxn00785: D-fructose-6-phosphate + Glyceraldehyde3-phosphate <=> D-Xylulose5-phosphate + D-Erythrose4-phosphate
  rxn01200: Glyceraldehyde3-phosphate + Sedoheptulose7-phosphate <=> ribose-5-phosphate + D-Xylulose5-phosphate
Transketolase, N-terminal section (EC 2.2.1.1)
  rxn00785: D-fructose-6-phosphate + Glyceraldehyde3-phosphate <=> D-Xylulose5-phosphate + D-Erythrose4-phosphate
  rxn01200: Glyceraldehyde3-phosphate + Sedoheptulose7-phosphate <=> ribose-5-phosphate + D-Xylulose5-phosphate
NAD-dependent glyceraldehyde-3-phosphate dehydrogenase (EC 1.2.1.12)
  rxn00781: NAD + Phosphate + Glyceraldehyde3-phosphate <=> NADH + H+ + 1,3-Bisphospho-D-glycerate
  rxn01331: H2O + NAD + D-Erythrose4-phosphate => NADH + 2 H+ + 4-Phosphoerythronate
Fructose-bisphosphate aldolase class I (EC 4.1.2.13)
  rxn00786: D-fructose-1,6-bisphosphate <=> Glycerone-phosphate + Glyceraldehyde3-phosphate
  rxn01334: Sedoheptulose 1,7-bisphosphate <=> Glycerone-phosphate + D-Erythrose4-phosphate
Fructose-bisphosphate aldolase class II (EC 4.1.2.13)
  rxn00786: D-fructose-1,6-bisphosphate <=> Glycerone-phosphate + Glyceraldehyde3-phosphate
  rxn01334: Sedoheptulose 1,7-bisphosphate <=> Glycerone-phosphate + D-Erythrose4-phosphate
  rxn01870: D-fructose-1-phosphate <=> Glycerone-phosphate + D-Glyceraldehyde
Triosephosphate isomerase (EC 5.3.1.1)
  rxn00747: Glyceraldehyde3-phosphate <=> Glycerone-phosphate
Sedoheptulose-1,7-bisphosphatase (EC 3.1.3.37)
  rxn01345: H2O + Sedoheptulose 1,7-bisphosphate => Phosphate + Sedoheptulose7-phosphate
Ribose 5-phosphate isomerase A (EC 5.3.1.6)
  rxn00777: ribose-5-phosphate <=> D-Ribulose5-phosphate
Ribose 5-phosphate isomerase B (EC 5.3.1.6)
  rxn00777: ribose-5-phosphate <=> D-Ribulose5-phosphate
Phosphoribulokinase (EC 2.7.1.19)
  rxn01111: ATP + D-Ribulose5-phosphate <=> ADP + H+ + D-Ribulose 1,5-bisphosphate
Ribulose bisphosphate carboxylase (EC 4.1.1.39)
  rxn00018: H2O + CO2 + D-Ribulose 1,5-bisphosphate <=> 2 H+ + 2 3-Phosphoglycerate
Ribulose bisphosphate carboxylase large chain (EC 4.1.1.39)
  rxn00018: H2O + CO2 + D-Ribulose 1,5-bisphosphate <=> 2 H+ + 2 3-Phosphoglycerate
Ribulose bisphosphate carboxylase small chain (EC 4.1.1.39)
  rxn00018: H2O + CO2 + D-Ribulose 1,5-bisphosphate <=> 2 H+ + 2 3-Phosphoglycerate
Phosphoglycerate kinase (EC 2.7.2.3)
  rxn01100: ATP + 3-Phosphoglycerate <=> ADP + 1,3-Bisphospho-D-glycerate
NAD(P)-dependent glyceraldehyde 3-phosphate dehydrogenase archaeal (EC 1.2.1.59)
  rxn00781: NAD + Phosphate + Glyceraldehyde3-phosphate <=> NADH + H+ + 1,3-Bisphospho-D-glycerate
  rxn00782: NADP + Phosphate + Glyceraldehyde3-phosphate <=> NADPH + H+ + 1,3-Bisphospho-D-glycerate
NADPH-dependent glyceraldehyde-3-phosphate dehydrogenase (EC 1.2.1.13)
  rxn00782: NADP + Phosphate + Glyceraldehyde3-phosphate <=> NADPH + H+ + 1,3-Bisphospho-D-glycerate
2,3-diketo-5-methylthiopentyl-1-phosphate enolase
  rxn05105: 2,3-diketo5-methylthio-1-phosphopentane <=> 2-Hydroxy-3-keto-5-methylthiopentenyl-1-phosphate
Ribulose-phosphate 3-epimerase (EC 5.1.3.1)
  rxn01116: D-Ribulose5-phosphate <=> D-Xylulose5-phosphate

The SEED subsystem above is Calvin-Benson cycle.
Class: Carbohydrates > CO2 fixation